AT1G23910, polyketide cyclase/dehydrase and lipid transport superfamily protein (Arabidopsis thaliana)

Lipid-related gene in the LIPID MAPS Proteome Database (LMP010935). Gene ID 839002. UniProt Q9LRA2.

Synonyms: T23E23.8; T23E23_8
GO process: defense response (IEA); response to biotic stimulus (IEA)
Domains: Bet_v_I_dom; START-like domain